Kynu: innate immunity interactions
Curated in InnateDB. Organism: Mus musculus.

Kynu interacts with Irf8 (physical association; Kynu dna). chromatin immunoprecipitation array, macrophage, ascites, PMID 21731497